Relations of Homo sapiens FANCD2 in PhosphoSitePlus, through Pathway Commons

FANCD2 has its phosphorylation controlled by ATM [PMID 12086603, 12447395, 12612651, 14988723, 15302935, 16943440 and 8 more]; ATR [PMID 11239453, 12086603, 12612651, 14988723, 15302935, 15314022 and 12 more]; CHEK1 [PMID 19861535]; CSNK2A1 [PMID 21712546, 23312004, 25159151, 25850435, 31167143].
FANCD2 has its state changed by ATR [PMID 11239453, 12086603, 12612651, 14988723, 15302935, 15314022 and 16 more].